4-androstene-3,17-diol
Homo sapiens, Comparative Toxicogenomics Database, MeSH C021287

Interactions in context:
- 4-androstene-3,17-diol binds to and results in increased activity of AR protein (PMID 15336702)
- 4-androstene-3,17-diol inhibits the reaction [[Dihydrotestosterone binds to and results in increased activity of AR protein] which results in increased expression of KLK3 protein] (PMID 15336702)
- NCOA2 protein promotes the reaction [4-androstene-3,17-diol binds to and results in increased activity of AR protein] (PMID 15336702)
